MNXR114776: reaction in the MetaNetX namespace

Reaction: bilanafos = L-phosphinothricin
Not balanced or not checked.

The same reaction in each source database:
- KEGG R11481: Bialaphos <=> L-Phosphinothricin
